MNXR176872: CYP79D2

Reaction: H(+) + N-hydroxy-L-valine + O2 + NADPH = N,N-dihydroxy-L-valine + NADP(+) + H2O
Mass and charge balanced.

The same reaction in each source database:
- ModelSEED rxn24038 (CYP79D2; CYP79D1; L-valine,NADPH:oxygen oxidoreductase (N-hydroxylating); N-hydroxy-L-valine N-monooxygenase; N-hydroxy-L-valine,NADPH:oxygen oxidoreductase (N-hydroxylating); RXN-5064.c): NADPH + O2 + H+ + N-hydroxy-L-valine = H2O + NADP + N,N-dihydroxy-L-valine
- ModelSEED rxn24039 (CYP79D2; CYP79D1; L-valine,NADPH:oxygen oxidoreductase (N-hydroxylating); N-hydroxy-L-valine N-monooxygenase; N-hydroxy-L-valine,NADPH:oxygen oxidoreductase (N-hydroxylating); RXN-5064.v): NADPH + O2 + H+ + N-hydroxy-L-valine = H2O + NADP + N,N-dihydroxy-L-valine
